fructoselysine and psicoselysine degradation

Organisms with evidence: Escherichia coli str. K-12 substr. MG1655, Salmonella enterica subsp. enterica serovar Typhimurium str. 14028S
Source: MetaCyc

Reactions in order:
1. N6-(D-psicosyl)-L-lysine <=> N6-(D-fructosyl)-L-lysine (EC 5.1.3.41; RXN0-4841)
   enzyme: fructoselysine 3-epimerase [Escherichia coli], encoded by frlC (b4474); activated by Ni2+; inhibited by Zn2+; located in cytosol
2. ATP + N6-(D-fructosyl)-L-lysine => ADP + N6-(6-phospho-D-fructosyl)-L-lysine + H+ (EC 2.7.1.218; RXN0-962)
   enzyme: fructoselysine 6-kinase [Escherichia coli], encoded by frlD (b3374); located in cytosol
3. N6-(6-phospho-D-fructosyl)-L-lysine + H2O => β-D-glucose 6-phosphate + L-lysine (RXN0-963)
   enzyme: fructoselysine 6-phosphate deglycase [Escherichia coli], encoded by frlB (b3371); activated by EGTA (allosteric), EDTA (allosteric); inhibited by Zn2+; located in cytosol
   enzyme: fructoselysine 6-phosphate-deglycase [Salmonella enterica subsp. enterica serovar Typhimurium str. 14028S], encoded by gfrF (A0A0F6BB82)

Genes (4): frlC, frlD, frlB, gfrF

Identifier: PWY0-521
Synonyms: fructoselysine degradation
Pathway class: Sugar Derivative Degradation
Expected taxonomic range: Bacteria
